MNXR119439: 2-amino-5-phosphono-3-cis-pentanoate-arginine ligase

Reaction: L-2-amino-5-phosphono-3-cis-pentenoate + ATP + L-arginine = H(+) + Rhizocticin A + ADP + phosphate
Mass and charge balanced.
Compounds:
- L-2-amino-5-phosphono-3-cis-pentenoate (MNXM147494; metacycM:CPD-16790), C5H9NO5P, charge -1, SMILES [NH3+][C@@H](/C=C\CP(=O)([O-])O)C(=O)[O-]
- ATP (MNXM3; chebi:30616), C10H12N5O13P3, charge -4, SMILES NC1=NC=NC2=C1N=CN2[C@@H]1O[C@H](COP(=O)([O-])OP(=O)([O-])OP(=O)([O-])[O-])[C@@H](O)[C@H]1O
- L-arginine (MNXM739527; chebi:32682), C6H15N4O2, charge 1, SMILES NC(=[NH2+])NCCC[C@H]([NH3+])C(=O)[O-]
- H(+) (MNXM1; mnx:PROTON), H, charge 1, SMILES [H+]
- Rhizocticin A (MNXM21569; chebi:81400), C11H22N5O6P, charge 0, SMILES N=C(N)NCCC[C@H](N)C(=O)N[C@@H](/C=C\CP(=O)(O)O)C(=O)O
- ADP (MNXM40333; chebi:456216), C10H12N5O10P2, charge -3, SMILES NC1=NC=NC2=C1N=CN2[C@@H]1O[C@H](COP(=O)([O-])OP(=O)([O-])[O-])[C@@H](O)[C@H]1O
- phosphate (MNXM9; chebi:43474), HO4P, charge -2, SMILES [H]OP(=O)([O-])[O-]
EC numbers: 6.3.2

The same reaction in each source database:
- MetaCyc RXN-15548 (2-amino-5-phosphono-3-cis-pentanoate-arginine ligase): ATP + L-2-amino-5-phosphono-3-cis-pentenoate + L-arginine => ADP + phosphate + rhizocticin A + H+
- ModelSEED rxn45184 (2-amino-5-phosphono-3-cis-pentanoate-arginine ligase): ATP + L-Arginine + 2-amino-5-phosphono-3-pentenoate = ADP + Phosphate + H+ + Rhizocticin A
